Ric-8A G(i) alpha-2 subunit complex
Rattus norvegicus, CORUM

Functions: guanyl-nucleotide exchange factor activity
Purification: two hybrid; cosedimentation
Reference: PMID 12509430

Subunits (2):
- Gnai2 (G protein subunit alpha i2): Guanine nucleotide-binding protein G
- Ric8a (RIC8 guanine nucleotide exchange factor A): Synembryn-A
